EC 3.4.21.86: limulus clotting enzyme

Class: Hydrolases (EC 3.-.-.-) > Acting on peptide bonds (peptidases) (EC 3.4.-.-) > Serine endopeptidases (EC 3.4.21.-)
Reaction catalysed:
- Selective cleavage of 18-Arg-|- and 47-Arg-|- bonds in coagulogen to form coagulin and fragments
Comments:
- From the hemocyte granules of the horseshoe crabs Limulus and Tachypleus.
- Limulus clotting enzyme is activated by factor B.
- Belongs to peptidase family S1.

Swiss-Prot proteins (1 in 1 organisms):
- Tachypleus tridentatus (Japanese horseshoe crab): P21902
